ITGB1+ITGA4
Organism: Homo sapiens

Ligands in cell-cell communication lists:
1. FN1 (Fibronectin): listed by CellPhoneDB v5, ICELLNET v2; Adhesion by Fibronectin; adhesion-adhesion; ECM interaction: FN1; PMID 11839764, 33731188
2. JAM2 (Junctional adhesion molecule B): listed by CellPhoneDB v5, ICELLNET v2; Adhesion by JAM; adhesion-adhesion; Cell adhesion; PMID 12070135
3. PLAUR (Urokinase plasminogen activator surface receptor): listed by CellPhoneDB v5, ICELLNET v2; Signaling by Plasminogen Activator; receptor-receptor; Cell adhesion; PMID 11053440
4. SPP1 (Osteopontin): listed by CellPhoneDB v5, ICELLNET v2; Adhesion by Osteopontin; ligand-receptor; Cell adhesion; PMID 1830891, 8970045, 9547293
5. VCAM1 (Vascular cell adhesion protein 1): listed by CellPhoneDB v5, ICELLNET v2; Adhesion by VCAM; ligand-receptor; Cell adhesion; PMID 15263094
6. PLA2G2A (Phospholipase A2, membrane associated): listed by CellPhoneDB v5; Cell adhesion by Phospholipase; ligand-receptor
7. SPON2 (Spondin-2): listed by ICELLNET v2; Cell adhesion; PMID 29440144
8. TNC (Tenascin): listed by CellPhoneDB v5; Adhesion by tenascin; ligand-receptor